dCMP catabolic process (Mouse)
Organism: Mus musculus
Type: Gene Ontology causal activity model

Steps, upstream to downstream:
1. 5'-nucleotidase activity, enabled by Nt5c3 [direct assay, sequence orthology: GO_REF:0000008, PMID 6301357]
   occurs in: cytosol [PMID 8557639]
   part of: dCMP catabolic process [GO_REF:0000008]
   provides input for step 3 (Cda deaminase activity) [sequence orthology: GO_REF:0000008]

2. 5'-nucleotidase activity, enabled by Nt5c [direct assay: PMID 6301357]
   occurs in: cytosol
   part of: dCMP catabolic process [PMID 6301357]
   provides input for step 3 (Cda deaminase activity) [direct assay, sequence orthology: GO_REF:0000008, PMID 6301357]

3. deaminase activity, enabled by Cda [sequence orthology: PMID 7923172]
   input: 2'-deoxycytidine [GO_REF:0000008]
   occurs in: cytosol [GO_REF:0000008]
   part of: dCMP catabolic process [GO_REF:0000008]
   provides input for step 5 (Upp1 deoxyuridine phosphorylase activity) [direct assay, sequence orthology: GO_REF:0000008, PMID 7744869]; step 4 (Upp2 deoxyuridine phosphorylase activity) [sequence orthology: GO_REF:0000008, PMID 12849978]

4. deoxyuridine phosphorylase activity, enabled by Upp2 [sequence orthology: PMID 12849978]
   occurs in: cytosol
   part of: dCMP catabolic process [PMID 12849978]
   provides input for step 6 (Dpyd dihydropyrimidine dehydrogenase (NADP+) activity) [direct assay, sequence orthology: PMID 12849978, PMID 5472365]

5. deoxyuridine phosphorylase activity, enabled by Upp1 [direct assay: PMID 7744869]
   occurs in: cytosol
   part of: dCMP catabolic process [PMID 7744869]
   provides input for step 6 (Dpyd dihydropyrimidine dehydrogenase (NADP+) activity) [direct assay: PMID 5472365, PMID 7744869]

6. dihydropyrimidine dehydrogenase (NADP+) activity, enabled by Dpyd [direct assay: PMID 5472365]
   occurs in: cytosol
   part of: dCMP catabolic process [PMID 5472365]
   provides input for step 7 (Dpys dihydropyrimidinase activity) [direct assay: PMID 5472365]

7. dihydropyrimidinase activity, enabled by Dpys [direct assay: PMID 5472365]
   occurs in: cytosol
   part of: dCMP catabolic process [PMID 5472365]
   provides input for step 8 (Upb1 beta-ureidopropionase activity) [direct assay: PMID 5472365]

8. beta-ureidopropionase activity, enabled by Upb1 [direct assay: PMID 5472365]
   occurs in: cytosol
   part of: dCMP catabolic process [PMID 5472365]

Gene products: Cda, Dpyd, Dpys, Nt5c, Nt5c3, Upb1, Upp1, Upp2